The Uncharacterized Ubiquitous Protein-16 (UUP1) Family (TC 9.B.405)

Transporter Classification Database family. Class 9: Incompletely Characterized Transport Systems; subclass 9.B: Putative transport proteins.

The 7 TMS Uncharacterized Ubiquitous Protein-1 (UUP1) Family

The proteins of this family are of about 240 aas and have 7 TMSs. They occur in archaea, bacteria and eukaryotes. Members of the family have been annotated in the NCBI protein database as phytol kinases and phosphatidate cytidylyltransferases.